Fexinidazole (USAN/INN)
KEGG drug D11252

Properties
- Formula: C12H13N3O3S
- Exact mass: 279.0678
- Mol weight: 279.32

Efficacy
- Antiparasitic

Diseases
- African trypanosomiasis

Metabolism
- Enzyme: CYP3A4

Class
- Antiparasitic
- DG01884  Imidazole antiprotozoal
- Metabolizing enzyme substrate
- DG01633  CYP3A/CYP3A4 substrate
- DG02913  CYP3A4 substrate

Classification
- Anatomical Therapeutic Chemical (ATC) classification > P ANTIPARASITIC PRODUCTS, INSECTICIDES AND REPELLENTS > P01 ANTIPROTOZOALS > P01C AGENTS AGAINST LEISHMANIASIS AND TRYPANOSOMIASIS > P01CA Nitroimidazole derivatives > P01CA03 Fexinidazole
- Drug groups > Antiparasitic > DG01884  Imidazole antiprotozoal
- Drug groups > Metabolizing enzyme substrate > DG01633  CYP3A/CYP3A4 substrate > DG02913  CYP3A4 substrate
- Antimicrobials > Antiparasitics > Agents against Leishmaniasis and Trypanosomiasis > Nitroimidazole derivatives
- New drug approvals in the USA [br08319.html] > New molecular entities and new therapeutic biological products
- New drug approvals in the USA, Europe and Japan [br08328.html] > Approval dates by FDA, EMA and PMDA
- Drug metabolizing enzymes and transporters [br08309.html] > Drug metabolizing enzymes

Comment
- Nitroimidazole derivative
- ATC code: P01CA03
- Product: D11252<US>

Cross-references
- CAS: 59729-37-2
- PubChem: 384585230
